MNXR110056: N-acetyllactosaminide beta-1,6-N-acetylglucosaminyltransferase

Reaction: UDP + G00077 = nLc6Cer + UDP-N-acetyl-D-glucosamine
Not balanced or not checked.
Compounds:
- UDP (MNXM1102130; keggG:G10619)
- G00077 (MNXM9289; keggG:G00077)
- nLc6Cer (MNXM4137; hmdb:HMDB0062507), C60H105N3O33, charge 0, SMILES CCCCCCCCCCCCCC=C[C@@H](O)[C@H](CO[C@@H]1O[C@H](CO)[C@@H](O[C@@H]2O[C@H](CO)[C@H](O)[C@H](O[C@@H]3O[C@H](CO)[C@@H](O[C@@H]4O[C@H](CO)[C@H](O)[C@H](O[C@@H]5O[C@H](CO)[C@@H](O[C@@H]6O[C@H](CO)[C@H](O)[C@H](O)[C@H]6O)[C@H](O)[C@H]5N=C(C)O)[C@H]4O)[C@H](O)[C@H]3N=C(C)O)[C@H]2O)[C@H](O)[C@H]1O)N=C(C)O
- UDP-N-acetyl-D-glucosamine (MNXM736712; keggG:G10610)
EC numbers: 2.4.1.150 (N-acetyllactosaminide beta-1,6-N-acetylglucosaminyltransferase)

The same reaction in each source database:
- KEGG R06189: UDP-N-acetyl-D-glucosamine + nLc6Cer <=> UDP + G00077
